Target: RNF41
Organism: Homo sapiens
Identifier: Q9H4P4
Protein name: E3 ubiquitin-protein ligase NRDP1

Regulation collected from pathway and interaction resources:
1. ERBB3 (Receptor tyrosine-protein kinase erbB-3) acts on RNF41 [BioGRID, HINT, HPRD, PhosphoPoint; PMID 17384230, 27353365, 11867753, 12411582]
2. USP8 (Ubiquitin carboxyl-terminal hydrolase 8) activates RNF41 [HINT, HPRD, Lit-BM-17, SIGNOR, Wang; PMID 17035239, 23750007, 28973533, 15314180]
3. BIRC6+RPS27A complex activates RNF41 [SIGNOR; PMID 34199813]
4. BIRC6+UBA52 complex activates RNF41 [SIGNOR; PMID 34199813]
5. BIRC6+UBB complex activates RNF41 [SIGNOR; PMID 34199813]
6. BIRC6+UBC complex activates RNF41 [SIGNOR; PMID 34199813]
7. ERBB4 (Receptor tyrosine-protein kinase erbB-4) acts on RNF41 [HPRD, PhosphoPoint; PMID 11867753]
8. MARK2 (Serine/threonine-protein kinase MARK2) acts on RNF41 [PhosphoSite, REACH, RLIMS-P, iPTMnet; PMID 24259665]
9. RPS27A+UBE2A complex activates RNF41 [SIGNOR; PMID 34199813]
10. RPS27A+UBE2B complex activates RNF41 [SIGNOR; PMID 34199813]
11. RPS27A+UBE2C complex activates RNF41 [SIGNOR; PMID 34199813]
12. RPS27A+UBE2D1 complex activates RNF41 [SIGNOR; PMID 34199813]
13. RPS27A+UBE2D2 complex activates RNF41 [SIGNOR; PMID 34199813]
14. RPS27A+UBE2D3 complex activates RNF41 [SIGNOR; PMID 34199813]
15. RPS27A+UBE2D4 complex activates RNF41 [SIGNOR; PMID 34199813]
16. RPS27A+UBE2E1 complex activates RNF41 [SIGNOR; PMID 34199813]
17. RPS27A+UBE2E2 complex activates RNF41 [SIGNOR; PMID 34199813]
18. RPS27A+UBE2E3 complex activates RNF41 [SIGNOR; PMID 34199813]
19. RPS27A+UBE2G1 complex activates RNF41 [SIGNOR; PMID 34199813]
20. RPS27A+UBE2G2 complex activates RNF41 [SIGNOR; PMID 34199813]
21. RPS27A+UBE2H complex activates RNF41 [SIGNOR; PMID 34199813]
22. RPS27A+UBE2I complex activates RNF41 [SIGNOR; PMID 34199813]
23. RPS27A+UBE2J1 complex activates RNF41 [SIGNOR; PMID 34199813]
24. RPS27A+UBE2J2 complex activates RNF41 [SIGNOR; PMID 34199813]
25. RPS27A+UBE2K complex activates RNF41 [SIGNOR; PMID 34199813]
26. RPS27A+UBE2L3 complex activates RNF41 [SIGNOR; PMID 34199813]
27. RPS27A+UBE2L5 complex activates RNF41 [SIGNOR; PMID 34199813]
28. RPS27A+UBE2L6 complex activates RNF41 [SIGNOR; PMID 34199813]
29. RPS27A+UBE2M complex activates RNF41 [SIGNOR; PMID 34199813]
30. RPS27A+UBE2N complex activates RNF41 [SIGNOR; PMID 34199813]
31. RPS27A+UBE2NL complex activates RNF41 [SIGNOR; PMID 34199813]
32. RPS27A+UBE2Q1 complex activates RNF41 [SIGNOR; PMID 34199813]
33. RPS27A+UBE2Q2 complex activates RNF41 [SIGNOR; PMID 34199813]
34. RPS27A+UBE2R2 complex activates RNF41 [SIGNOR; PMID 34199813]
35. RPS27A+UBE2S complex activates RNF41 [SIGNOR; PMID 34199813]
36. RPS27A+UBE2T complex activates RNF41 [SIGNOR; PMID 34199813]
37. RPS27A+UBE2U complex activates RNF41 [SIGNOR; PMID 34199813]
38. RPS27A+UBE2V1 complex activates RNF41 [SIGNOR; PMID 34199813]
39. RPS27A+UBE2V2 complex activates RNF41 [SIGNOR; PMID 34199813]
40. RPS27A+UBE2W complex activates RNF41 [SIGNOR; PMID 34199813]
41. RPS27A+UBE2Z complex activates RNF41 [SIGNOR; PMID 34199813]
42. UBA52+UBE2A complex activates RNF41 [SIGNOR; PMID 34199813]
43. UBA52+UBE2B complex activates RNF41 [SIGNOR; PMID 34199813]
44. UBA52+UBE2C complex activates RNF41 [SIGNOR; PMID 34199813]
45. UBA52+UBE2D1 complex activates RNF41 [SIGNOR; PMID 34199813]
46. UBA52+UBE2D2 complex activates RNF41 [SIGNOR; PMID 34199813]
47. UBA52+UBE2D3 complex activates RNF41 [SIGNOR; PMID 34199813]
48. UBA52+UBE2D4 complex activates RNF41 [SIGNOR; PMID 34199813]
49. UBA52+UBE2E1 complex activates RNF41 [SIGNOR; PMID 34199813]
50. UBA52+UBE2E2 complex activates RNF41 [SIGNOR; PMID 34199813]
51. UBA52+UBE2E3 complex activates RNF41 [SIGNOR; PMID 34199813]
52. UBA52+UBE2G1 complex activates RNF41 [SIGNOR; PMID 34199813]
53. UBA52+UBE2G2 complex activates RNF41 [SIGNOR; PMID 34199813]
54. UBA52+UBE2H complex activates RNF41 [SIGNOR; PMID 34199813]
55. UBA52+UBE2I complex activates RNF41 [SIGNOR; PMID 34199813]
56. UBA52+UBE2J1 complex activates RNF41 [SIGNOR; PMID 34199813]
57. UBA52+UBE2J2 complex activates RNF41 [SIGNOR; PMID 34199813]
58. UBA52+UBE2K complex activates RNF41 [SIGNOR; PMID 34199813]
59. UBA52+UBE2L3 complex activates RNF41 [SIGNOR; PMID 34199813]
60. UBA52+UBE2L5 complex activates RNF41 [SIGNOR; PMID 34199813]
61. UBA52+UBE2L6 complex activates RNF41 [SIGNOR; PMID 34199813]
62. UBA52+UBE2M complex activates RNF41 [SIGNOR; PMID 34199813]
63. UBA52+UBE2N complex activates RNF41 [SIGNOR; PMID 34199813]
64. UBA52+UBE2NL complex activates RNF41 [SIGNOR; PMID 34199813]
65. UBA52+UBE2Q1 complex activates RNF41 [SIGNOR; PMID 34199813]
66. UBA52+UBE2Q2 complex activates RNF41 [SIGNOR; PMID 34199813]
67. UBA52+UBE2R2 complex activates RNF41 [SIGNOR; PMID 34199813]
68. UBA52+UBE2S complex activates RNF41 [SIGNOR; PMID 34199813]
69. UBA52+UBE2T complex activates RNF41 [SIGNOR; PMID 34199813]
70. UBA52+UBE2U complex activates RNF41 [SIGNOR; PMID 34199813]
71. UBA52+UBE2V1 complex activates RNF41 [SIGNOR; PMID 34199813]
72. UBA52+UBE2V2 complex activates RNF41 [SIGNOR; PMID 34199813]
73. UBA52+UBE2W complex activates RNF41 [SIGNOR; PMID 34199813]
74. UBA52+UBE2Z complex activates RNF41 [SIGNOR; PMID 34199813]
75. UBB+UBE2A complex activates RNF41 [SIGNOR; PMID 34199813]
76. UBB+UBE2B complex activates RNF41 [SIGNOR; PMID 34199813]
77. UBB+UBE2C complex activates RNF41 [SIGNOR; PMID 34199813]
78. UBB+UBE2D1 complex activates RNF41 [SIGNOR; PMID 34199813]
79. UBB+UBE2D2 complex activates RNF41 [SIGNOR; PMID 34199813]
80. UBB+UBE2D3 complex activates RNF41 [SIGNOR; PMID 34199813]
81. UBB+UBE2D4 complex activates RNF41 [SIGNOR; PMID 34199813]
82. UBB+UBE2E1 complex activates RNF41 [SIGNOR; PMID 34199813]
83. UBB+UBE2E2 complex activates RNF41 [SIGNOR; PMID 34199813]
84. UBB+UBE2E3 complex activates RNF41 [SIGNOR; PMID 34199813]
85. UBB+UBE2G1 complex activates RNF41 [SIGNOR; PMID 34199813]
86. UBB+UBE2G2 complex activates RNF41 [SIGNOR; PMID 34199813]
87. UBB+UBE2H complex activates RNF41 [SIGNOR; PMID 34199813]
88. UBB+UBE2I complex activates RNF41 [SIGNOR; PMID 34199813]
89. UBB+UBE2J1 complex activates RNF41 [SIGNOR; PMID 34199813]
90. UBB+UBE2J2 complex activates RNF41 [SIGNOR; PMID 34199813]
91. UBB+UBE2K complex activates RNF41 [SIGNOR; PMID 34199813]
92. UBB+UBE2L3 complex activates RNF41 [SIGNOR; PMID 34199813]
93. UBB+UBE2L5 complex activates RNF41 [SIGNOR; PMID 34199813]
94. UBB+UBE2L6 complex activates RNF41 [SIGNOR; PMID 34199813]
95. UBB+UBE2M complex activates RNF41 [SIGNOR; PMID 34199813]
96. UBB+UBE2N complex activates RNF41 [SIGNOR; PMID 34199813]
97. UBB+UBE2NL complex activates RNF41 [SIGNOR; PMID 34199813]
98. UBB+UBE2Q1 complex activates RNF41 [SIGNOR; PMID 34199813]
99. UBB+UBE2Q2 complex activates RNF41 [SIGNOR; PMID 34199813]
100. UBB+UBE2R2 complex activates RNF41 [SIGNOR; PMID 34199813]
101. UBB+UBE2S complex activates RNF41 [SIGNOR; PMID 34199813]
102. UBB+UBE2T complex activates RNF41 [SIGNOR; PMID 34199813]
103. UBB+UBE2U complex activates RNF41 [SIGNOR; PMID 34199813]
104. UBB+UBE2V1 complex activates RNF41 [SIGNOR; PMID 34199813]
105. UBB+UBE2V2 complex activates RNF41 [SIGNOR; PMID 34199813]
106. UBB+UBE2W complex activates RNF41 [SIGNOR; PMID 34199813]
107. UBB+UBE2Z complex activates RNF41 [SIGNOR; PMID 34199813]
108. UBC+UBE2A complex activates RNF41 [SIGNOR; PMID 34199813]
109. UBC+UBE2B complex activates RNF41 [SIGNOR; PMID 34199813]
110. UBC+UBE2C complex activates RNF41 [SIGNOR; PMID 34199813]
111. UBC+UBE2D1 complex activates RNF41 [SIGNOR; PMID 34199813]
112. UBC+UBE2D2 complex activates RNF41 [SIGNOR; PMID 34199813]
113. UBC+UBE2D3 complex activates RNF41 [SIGNOR; PMID 34199813]
114. UBC+UBE2D4 complex activates RNF41 [SIGNOR; PMID 34199813]
115. UBC+UBE2E1 complex activates RNF41 [SIGNOR; PMID 34199813]
116. UBC+UBE2E2 complex activates RNF41 [SIGNOR; PMID 34199813]
117. UBC+UBE2E3 complex activates RNF41 [SIGNOR; PMID 34199813]
118. UBC+UBE2G1 complex activates RNF41 [SIGNOR; PMID 34199813]
119. UBC+UBE2G2 complex activates RNF41 [SIGNOR; PMID 34199813]
120. UBC+UBE2H complex activates RNF41 [SIGNOR; PMID 34199813]
121. UBC+UBE2I complex activates RNF41 [SIGNOR; PMID 34199813]
122. UBC+UBE2J1 complex activates RNF41 [SIGNOR; PMID 34199813]
123. UBC+UBE2J2 complex activates RNF41 [SIGNOR; PMID 34199813]
124. UBC+UBE2K complex activates RNF41 [SIGNOR; PMID 34199813]
125. UBC+UBE2L3 complex activates RNF41 [SIGNOR; PMID 34199813]
126. UBC+UBE2L5 complex activates RNF41 [SIGNOR; PMID 34199813]
127. UBC+UBE2L6 complex activates RNF41 [SIGNOR; PMID 34199813]
128. UBC+UBE2M complex activates RNF41 [SIGNOR; PMID 34199813]
129. UBC+UBE2N complex activates RNF41 [SIGNOR; PMID 34199813]
130. UBC+UBE2NL complex activates RNF41 [SIGNOR; PMID 34199813]
131. UBC+UBE2Q1 complex activates RNF41 [SIGNOR; PMID 34199813]
132. UBC+UBE2Q2 complex activates RNF41 [SIGNOR; PMID 34199813]
133. UBC+UBE2R2 complex activates RNF41 [SIGNOR; PMID 34199813]
134. UBC+UBE2S complex activates RNF41 [SIGNOR; PMID 34199813]
135. UBC+UBE2T complex activates RNF41 [SIGNOR; PMID 34199813]
136. UBC+UBE2U complex activates RNF41 [SIGNOR; PMID 34199813]
137. UBC+UBE2V1 complex activates RNF41 [SIGNOR; PMID 34199813]
138. UBC+UBE2V2 complex activates RNF41 [SIGNOR; PMID 34199813]
139. UBC+UBE2W complex activates RNF41 [SIGNOR; PMID 34199813]
140. UBC+UBE2Z complex activates RNF41 [SIGNOR; PMID 34199813]
141. Signalling regulators without a cited paper, each activates RNF41: GDF15 [Wang]
142. AR (Androgen receptor) regulates transcription of RNF41 [HTRIdb; PMID 20610535]
143. hsa-miR-183 targets the mRNA of RNF41 [miRTarBase; PMID 36722261]
144. Phosphorylation at Ser254 by MARK2 [PhosphoSite, REACH, RLIMS-P; PMID 24259665]
145. Binding partners, no direction known: AIRIM [HuRI, IntAct; PMID 25416956, 32296183]; ASB6 [BioGRID, HINT, HuRI, IntAct; PMID 36446779, 27803151, 28542518, 29560723, 33961781, 25416956, 32296183]; ENOPH1 [HINT, HuRI, IntAct; PMID 27803151, 33961781, 32296183]; ISCA2 [HINT, HuRI, IntAct; PMID 27803151, 33961781, 25416956, 32296183]; N4BP3 [HINT, HuRI, IntAct; PMID 26496610, 32296183]; RFC4 [HINT, HuRI, IntAct; PMID 27803151, 21516116, 25416956, 32296183]; RNF41 [HINT, IntAct; PMID 17035239, 28542518, 22493164, 25416956, 31515488]; SRR [HINT, HuRI, IntAct; PMID 33961781, 32296183]; TTC1 [HINT, HuRI, IntAct; PMID 27803151, 33961781, 25416956, 32296183]

Intercellular roles and location: intracellular